Transport, Extracellular in an unnamed organism (part 1 of 2)
Subsystem of Jerby2010_Liver_Metabolism (BioModels MODEL1009150002), a genome-scale metabolic model of an unnamed organism. It holds 253 reactions and 153 genes.

1. ornithine transport via diffusion (extracellular to cytosol) (ORNtiDF)
   Ornithine [extracellular] => Ornithine [cytoplasm]
   Genes: (6541.1) or (84889.1) or (6542.1)

2. fatty acid transport via diffusion (PTDCAt)
   pentadecanoate [extracellular] <=> pentadecanoate [cytoplasm]

3. Na+ / iodide cotransport (NAIt)
   Iodide [extracellular] + 2 Sodium [extracellular] <=> Iodide [cytoplasm] + 2 Sodium [cytoplasm]
   Genes: 6528.1

4. Iodide uniport (It)
   Iodide [extracellular] <=> Iodide [cytoplasm]
   Genes: 160728.1

5. D-tagatose uptake via diffusion (TAGAT-Dt)
   D-Tagatose [extracellular] => D-Tagatose [cytoplasm]

6. xenobiotic transport (TAXOLte)
   paclitaxel [extracellular] <=> paclitaxel [cytoplasm]

7. adenine reversible transport, cytosol (ADEt)
   Adenine [extracellular] <=> Adenine [cytoplasm]
   Genes: 3177.1

8. xenobiotic transport (EAFLATOXINte)
   8,9 epxoy aflatoxin B1 [extracellular] <=> 8,9 epxoy aflatoxin B1 [cytoplasm]

9. T4 transport via facilitated diffusion (THYOXt2)
   L-Thyroxine [extracellular] <=> L-Thyroxine [cytoplasm]
   Genes: 6567.1

10. T4 transport via bicarbonate countertransport (THYOXt)
   Bicarbonate [cytoplasm] + L-Thyroxine [extracellular] <=> Bicarbonate [extracellular] + L-Thyroxine [cytoplasm]
   Genes: (53919.1) or (6579.1) or (28231.1) or (10599.1)

11. prostaglandin transport via bicarbonate countertransport (PROSTGE1t)
   Bicarbonate [cytoplasm] + Prostaglandin E1 [extracellular] <=> Bicarbonate [extracellular] + Prostaglandin E1 [cytoplasm]
   Genes: 6578.1

12. bilirubin monoglucuronide transport via bicarbonate countertransport (BILGLCURt)
   Bilirubin monoglucuronide [extracellular] + Bicarbonate [cytoplasm] <=> Bilirubin monoglucuronide [cytoplasm] + Bicarbonate [extracellular]
   Genes: (10599.1) or (28234.1)

13. bilirubin monoglucuronide transport MDR (BILGLCURte)
   ATP [cytoplasm] + Bilirubin monoglucuronide [cytoplasm] + H2O [cytoplasm] <=> ADP [cytoplasm] + Bilirubin monoglucuronide [extracellular] + H+ [cytoplasm] + Phosphate [cytoplasm]
   Genes: 4363.1

14. estrone 3-sulfate transport via bicarbonate countertransport (ESTRONESt)
   Estrone 3-sulfate [extracellular] + Bicarbonate [cytoplasm] <=> Estrone 3-sulfate [cytoplasm] + Bicarbonate [extracellular]
   Genes: (28232.1) or (28234.1) or (28231.1) or (10599.1) or (53919.1) or (6579.1) or (11309.1)

15. cholate transport via bicarbonate countertransport (CHOLATEt)
   Cholate [extracellular] + Bicarbonate [cytoplasm] <=> Cholate [cytoplasm] + Bicarbonate [extracellular]
   Genes: (6579.1) or (10599.1)

16. ABC bile acid transporter (CHOLATEt3)
   ATP [cytoplasm] + Cholate [cytoplasm] + H2O [cytoplasm] => ADP [cytoplasm] + Cholate [extracellular] + H+ [cytoplasm] + Phosphate [cytoplasm]
   Genes: (8714.3) or (8647.1) or (8714.2) or (8714.1)

17. cholate transport via sodium cotransport (CHOLATEt2)
   Cholate [extracellular] + 2 Sodium [extracellular] => Cholate [cytoplasm] + 2 Sodium [cytoplasm]
   Genes: (6554.1) or (6555.1)

18. bilirubin transport via bicarbonate countertransport (BILIRUBt2)
   Bilirubin [extracellular] + Bicarbonate [cytoplasm] <=> Bilirubin [cytoplasm] + Bicarbonate [extracellular]
   Genes: 10599.1

19. prostaglandin transport via bicarbonate countertransport (PROSTGD2t)
   Bicarbonate [cytoplasm] + Prostaglandin D2 [extracellular] <=> Bicarbonate [extracellular] + Prostaglandin D2 [cytoplasm]
   Genes: 6578.1

20. prostaglandine E1 transport (ATP-dependent) (PROSTGE1t3)
   ATP [cytoplasm] + H2O [cytoplasm] + Prostaglandin E1 [cytoplasm] => ADP [cytoplasm] + H+ [cytoplasm] + Phosphate [cytoplasm] + Prostaglandin E1 [extracellular]
   Genes: 10257.1

21. Adrenaline secretion via secretory vesicle (ATP driven) (ADRNLPVESSEC)
   3 Adrenaline [cytoplasm] + 2 ATP [cytoplasm] + 2 H2O [cytoplasm] => 2 ADP [cytoplasm] + 3 Adrenaline [extracellular] + 2 H+ [cytoplasm] + 2 Phosphate [cytoplasm]
   Genes: (6570.1) or (6571.1)

22. inositol transport via sodium symport (INSTt4)
   myo-Inositol [extracellular] + Sodium [extracellular] <=> myo-Inositol [cytoplasm] + Sodium [cytoplasm]
   Genes: 6526.1

23. inositol transport via sodium symport (INSTt4_2)
   myo-Inositol [extracellular] + 2 Sodium [extracellular] <=> myo-Inositol [cytoplasm] + 2 Sodium [cytoplasm]
   Genes: 115584.1

24. inositol transport in via proton symport (INSTt2r)
   H+ [extracellular] + myo-Inositol [extracellular] <=> H+ [cytoplasm] + myo-Inositol [cytoplasm]
   Genes: 114134.1

25. ribose transport in via proton symporter (RIBt2)
   H+ [extracellular] + D-Ribose [extracellular] => H+ [cytoplasm] + D-Ribose [cytoplasm]

26. ribose transport via diffusion (RIBt)
   D-Ribose [extracellular] <=> D-Ribose [cytoplasm]

27. Creatine transport (sodium symport) (2:1) (CREATt4(2)r)
   Creatine [extracellular] + 2 Sodium [extracellular] <=> Creatine [cytoplasm] + 2 Sodium [cytoplasm]
   Genes: (6535.1) or (6537.1)

28. 3-mercaptolactate-cysteine disulfide transport, extracellular (MERCPLACCYSt)
   3-mercaptolactate-cysteine disulfide [cytoplasm] => 3-mercaptolactate-cysteine disulfide [extracellular]

29. Retinol transport via faciliated diffusion (RETt)
   Retinol [extracellular] => Retinol [cytoplasm]

30. sodium/ammonium proton antiporter (NAt5)
   Sodium [cytoplasm] + Ammonium [extracellular] <=> Sodium [extracellular] + Ammonium [cytoplasm]
   Genes: (6549.1) or (6548.1) or (6550.1)

31. glucose transport via membrane vesicle (GLCMter)
   D-Glucose [endoplasmic_reticulum] => D-Glucose [extracellular]

32. glucose transport (uniport) (GLCt1r)
   D-Glucose [extracellular] <=> D-Glucose [cytoplasm]
   Genes: (66035.1) or (6517.1) or (56606.1) or (154091.1) or (6513.1) or (11182.1) or (29988.1) or (6514.1) or (155184.1) or (56606.2) or (144195.1) or (6515.1) or (81031.1)

33. L-isoleucine transport via diffusion (extracellular to cytosol) (ILEtec)
   L-Isoleucine [extracellular] <=> L-Isoleucine [cytoplasm]
   Genes: (8501.1) or (124935.1)

34. cholesterol efflux (ATP depedent) (CHSTEROLt)
   ATP [cytoplasm] + Cholesterol [cytoplasm] + H2O [cytoplasm] => ADP [cytoplasm] + Cholesterol [extracellular] + H+ [cytoplasm] + Phosphate [cytoplasm]
   Genes: 19.1

35. bile acid intracellular transport (DGCHOLte)
   Chenodeoxyglycocholate [extracellular] <=> Chenodeoxyglycocholate [cytoplasm]

36. xenobiotic transport (NPTHLte)
   Naphthalene [extracellular] <=> Naphthalene [cytoplasm]

37. L-lactate reversible transport via sodium symport (L-LACt4r)
   L-Lactate [extracellular] + Sodium [extracellular] <=> L-Lactate [cytoplasm] + Sodium [cytoplasm]

38. L-lactate reversible transport via proton symport (L-LACt2r)
   H+ [extracellular] + L-Lactate [extracellular] <=> H+ [cytoplasm] + L-Lactate [cytoplasm]
   Genes: (9123.1) or (6566.1) or (23539.1) or (9194.1)

39. ethanol reversible transport (ETOHt)
   Ethanol [extracellular] <=> Ethanol [cytoplasm]

40. Serotonin uniport (SRTNtu)
   Serotonin [extracellular] <=> Serotonin [cytoplasm]
   Genes: (6580.1) or (6582.2) or (6582.1)

41. Seratonin reversible transport in via sodium symport/potassium antiport (1:2) (SRTNt6(2)r)
   2 potassium [cytoplasm] + 2 Sodium [extracellular] + Serotonin [extracellular] <=> 2 potassium [extracellular] + 2 Sodium [cytoplasm] + Serotonin [cytoplasm]
   Genes: 6532.1

42. Na+/K+ exchanging ATPase (NaKt), EC 3.6.3.9
   ATP [cytoplasm] + H2O [cytoplasm] + 2 potassium [extracellular] + 3 Sodium [cytoplasm] => ADP [cytoplasm] + H+ [cytoplasm] + 2 potassium [cytoplasm] + 3 Sodium [extracellular] + Phosphate [cytoplasm]
   Genes: (481.1 and 478.1) or (477.1 and 23439.1) or (483.1 and 476.1) or (481.1 and 480.1) or (482.1 and 478.1) or (482.1 and 476.1) or (482.1 and 477.1) or (481.1 and 476.1) or (23439.1 and 476.1) or (23439.1 and 480.1) or (481.1 and 477.1)

43. Glutamate transport via Na, H symport and K antiport (GLUt6)
   L-Glutamate [extracellular] + H+ [extracellular] + potassium [cytoplasm] + 3 Sodium [extracellular] => L-Glutamate [cytoplasm] + H+ [cytoplasm] + potassium [extracellular] + 3 Sodium [cytoplasm]
   Genes: (6511.1) or (6505.1) or (6507.1) or (6506.1) or (6512.1)

44. L-cystine/L-glutamate exchanger (CYSTGLUex)
   L-Cystine [extracellular] + L-Glutamate [cytoplasm] => L-Cystine [cytoplasm] + L-Glutamate [extracellular]
   Genes: 23657.1 and 6520.1

45. L-aspartate transport via Na, H symport and K antiport (ASPt6)
   L-Aspartate [extracellular] + H+ [extracellular] + potassium [cytoplasm] + 3 Sodium [extracellular] => L-Aspartate [cytoplasm] + H+ [cytoplasm] + potassium [extracellular] + 3 Sodium [cytoplasm]
   Genes: (6511.1) or (6505.1) or (6507.1) or (6506.1) or (6512.1)

46. K+-Cl- cotransporter (NH4+) (KCC2t)
   Chloride [extracellular] + Ammonium [extracellular] <=> Chloride [cytoplasm] + Ammonium [cytoplasm]
   Genes: (6560.1) or (10723.1) or (9990.1)

47. Na+-K+-Cl- cotransport (NH4+) (NKCC2t)
   2 Chloride [extracellular] + Sodium [extracellular] + Ammonium [extracellular] <=> 2 Chloride [cytoplasm] + Sodium [cytoplasm] + Ammonium [cytoplasm]
   Genes: (6557.1) or (6558.1)

48. xenobiotic transport (4MTOLBUTAMIDEte)
   4 hydroxy tolbutamide [extracellular] <=> 4 hydroxy tolbutamide [cytoplasm]

49. mannose transport (uniport) (MANt1r)
   D-Mannose [extracellular] <=> D-Mannose [cytoplasm]
   Genes: (6513.1) or (6515.1) or (6514.1)

50. D-mannose transport via sodium cotransport (MANt4)
   D-Mannose [extracellular] + Sodium [extracellular] <=> D-Mannose [cytoplasm] + Sodium [cytoplasm]
   Genes: 200010.1

51. fatty acid transport via diffusion (LNLNCAt)
   alpha-Linolenic acid, C18:3, n-3 [extracellular] <=> alpha-Linolenic acid, C18:3, n-3 [cytoplasm]

52. retinoyl glucuronide efflux (RETNGLCt)
   retinoyl glucuronide [cytoplasm] => retinoyl glucuronide [extracellular]

53. bile acid intracellular transport (TDCHOLAte)
   taurochenodeoxycholate [extracellular] <=> taurochenodeoxycholate [cytoplasm]

54. Urea transport via facilitate diffusion (UREAt)
   Urea [extracellular] <=> Urea [cytoplasm]
   Genes: (6523.1) or (6563.1) or (6528.1) or (8170.1)

55. urea, water cotransport (UREAt5)
   H2O [extracellular] + Urea [extracellular] <=> H2O [cytoplasm] + Urea [cytoplasm]
   Genes: 6523.1

56. cholesterol ester transporter (XOLESTte)
   cholesterol ester [extracellular] <=> cholesterol ester [cytoplasm]

57. D-galactose transport  via proton symport (GALt2_2)
   D-Galactose [extracellular] + 2 H+ [extracellular] <=> D-Galactose [cytoplasm] + 2 H+ [cytoplasm]
   Genes: 6523.1

58. galactose transport via sodium symport (GALt4)
   D-Galactose [extracellular] + Sodium [extracellular] <=> D-Galactose [cytoplasm] + Sodium [cytoplasm]
   Genes: 200010.1

59. galactose transport (uniport) (GALt1r)
   D-Galactose [extracellular] <=> D-Galactose [cytoplasm]
   Genes: (29988.1) or (6513.1) or (6515.1) or (6514.1) or (81031.1)

60. galactose transport via sodium symport (GALt4_2)
   D-Galactose [extracellular] + 2 Sodium [extracellular] <=> D-Galactose [cytoplasm] + 2 Sodium [cytoplasm]
   Genes: 6523.1

61. norepinephrine sulfate transport (diffusion) (NRPPHRSFt)
   Sulfate derivative of norepinephrine [cytoplasm] => Sulfate derivative of norepinephrine [extracellular]

62. uridine facilated transport in cytosol (URIt)
   Uridine [extracellular] <=> Uridine [cytoplasm]
   Genes: (3177.1) or (2030.1)

63. fatty acid transport via diffusion (LNLNCGt)
   gamma-linolenic acid [extracellular] <=> gamma-linolenic acid [cytoplasm]

64. PHEACGLN extracellular transport via diffusion (PHEACGLNt)
   alpha-N-Phenylacetyl-L-glutamine [cytoplasm] <=> alpha-N-Phenylacetyl-L-glutamine [extracellular]

65. deoxycytidine transport via diffusion (DCYTt)
   Deoxycytidine [extracellular] <=> Deoxycytidine [cytoplasm]

66. xenobiotic transport (AFLATOXINte)
   aflatoxin B1 [extracellular] <=> aflatoxin B1 [cytoplasm]

67. L-proline reversible transport via proton symport (PROt2r)
   H+ [extracellular] + L-Proline [extracellular] <=> H+ [cytoplasm] + L-Proline [cytoplasm]
   Genes: 206358.1

68. Proline transport (sodium symport) (2:1) (PROt4(2)r)
   2 Sodium [extracellular] + L-Proline [extracellular] <=> 2 Sodium [cytoplasm] + L-Proline [cytoplasm]
   Genes: 6534.1

69. Tyramine O-sulfate transport (diffusion) (TYMSFt)
   Tyramine O-sulfate [cytoplasm] => Tyramine O-sulfate [extracellular]

70. L-valine transport via diffusion (extracellular to cytosol) (VALtec)
   L-Valine [extracellular] <=> L-Valine [cytoplasm]
   Genes: (8501.1) or (124935.1)

71. uracil transport via facilated diffusion (URAt)
   Uracil [extracellular] <=> Uracil [cytoplasm]
   Genes: 3177.1

72. ABC bile acid transporter (TCHOLAt3)
   ATP [cytoplasm] + H2O [cytoplasm] + taurocholic acid [cytoplasm] => ADP [cytoplasm] + H+ [cytoplasm] + Phosphate [cytoplasm] + taurocholic acid [extracellular]
   Genes: (8714.3) or (8647.1) or (8714.2) or (8714.1)

73. 5-Methyltetrahydrofolate transport via receptor binding and protolysis (5MTHFt)
   5-Methyltetrahydrofolate [extracellular] <=> 5-Methyltetrahydrofolate [cytoplasm]
   Genes: (2352.1) or (2348.6) or (2348.4) or (2348.1) or (2348.3) or (2351.1) or (2348.2) or (2348.5)

74. 5-methyltetrahydrofolate transport via anion exchange (5MTHFt2)
   5-Methyltetrahydrofolate [extracellular] + hydroxide ion [cytoplasm] <=> 5-Methyltetrahydrofolate [cytoplasm] + hydroxide ion [extracellular]
   Genes: (6573.1) or (6573.2)

75. tetrahydrofolate transport via anion exchange (THFt2)
   hydroxide ion [cytoplasm] + 5,6,7,8-Tetrahydrofolate [extracellular] <=> hydroxide ion [extracellular] + 5,6,7,8-Tetrahydrofolate [cytoplasm]
   Genes: (6573.1) or (6573.2)

76. 5-formyltetrahydrofolate transport via anion exchange (5FTHFt2)
   5-Formyltetrahydrofolate [extracellular] + hydroxide ion [cytoplasm] <=> 5-Formyltetrahydrofolate [cytoplasm] + hydroxide ion [extracellular]
   Genes: (6573.1) or (6573.2)

77. Thiamine triphosphate transport in via anion antiport (THMTPt)
   3 hydroxide ion [extracellular] + Thiamin triphosphate [cytoplasm] => 3 hydroxide ion [cytoplasm] + Thiamin triphosphate [extracellular]
   Genes: (6573.1) or (6573.2)

78. chloride transport via hydroxide countertransport (2:1) (CLOHtex2)
   2 Chloride [extracellular] + hydroxide ion [cytoplasm] => 2 Chloride [cytoplasm] + hydroxide ion [extracellular]
   Genes: (65010.1) or (65010.3) or (65010.2)

79. folate transport via anion exchange (FOLt2)
   Folate [extracellular] + hydroxide ion [cytoplasm] <=> Folate [cytoplasm] + hydroxide ion [extracellular]
   Genes: (6573.1) or (6573.2)

80. Thiamine monophosphate transport in via anion antiport (THMMPt4)
   hydroxide ion [cytoplasm] + Thiamin monophosphate [extracellular] <=> hydroxide ion [extracellular] + Thiamin monophosphate [cytoplasm]
   Genes: (6573.1) or (6573.2)

81. fatty acid transport via diffusion (EICOSTETt)
   eicosatetranoic acid [extracellular] <=> eicosatetranoic acid [cytoplasm]

82. fatty acid retinol efflux (RETFAt)
   fatty acid retinol [cytoplasm] => fatty acid retinol [extracellular]

83. fatty acid transport via diffusion (VACCt)
   vaccenic acid [extracellular] <=> vaccenic acid [cytoplasm]

84. N1-Methylnicotinamide transport (1MNCAMti)
   1-Methylnicotinamide [cytoplasm] + ATP [cytoplasm] + H2O [cytoplasm] => 1-Methylnicotinamide [extracellular] + ADP [cytoplasm] + H+ [cytoplasm] + Phosphate [cytoplasm]

85. xenobiotic transport (LIMNENte)
   Limonene [extracellular] <=> Limonene [cytoplasm]

86. xenobiotic transport (EBASTINEte)
   Ebastine c [extracellular] <=> Ebastine c [cytoplasm]

87. phosphate transport in/out via two Na+ symporter (PIt9)
   2 Sodium [extracellular] + Phosphate [extracellular] <=> 2 Sodium [cytoplasm] + Phosphate [cytoplasm]
   Genes: 142680.1

88. Thiamine transport in via proton  antiport (THMt3)
   H+ [cytoplasm] + Thiamin [extracellular] <=> H+ [extracellular] + Thiamin [cytoplasm]
   Genes: (80704.1) or (10560.1)

89. Methanol diffusion (MEOHt2)
   Methanol [extracellular] <=> Methanol [cytoplasm]

90. xenobiotic transport (HTAXOLte)
   hydroxylated taxol [extracellular] <=> hydroxylated taxol [cytoplasm]

91. Inosine transport (diffusion) (INSt)
   Inosine [extracellular] <=> Inosine [cytoplasm]
   Genes: (3177.1) or (2030.1)

92. L-arginine transport via diffusion (extracellular to cytosol) (ARGtiDF)
   L-Arginine [extracellular] => L-Arginine [cytoplasm]
   Genes: (84889.1) or (55089.1) or (6542.1) or (6541.1)

93. 25 trihydroxy cholesterol transport (XOLTRI25te)
   7-alpha,25-Dihydroxycholesterol [cytoplasm] <=> 7-alpha,25-Dihydroxycholesterol [extracellular]

94. L-histidine transport in via sodium symport (HISt4)
   L-Histidine [extracellular] + Sodium [extracellular] => L-Histidine [cytoplasm] + Sodium [cytoplasm]
   Genes: (11254.1) or (54407.1)

95. Histidine transport (Na, H coupled) (HIStN1)
   H+ [cytoplasm] + L-Histidine [extracellular] + 2 Sodium [extracellular] <=> H+ [extracellular] + L-Histidine [cytoplasm] + 2 Sodium [cytoplasm]
   Genes: 10991.1

96. 2-methylcitrate transport via diffusion (2MCITt)
   2-Methylcitrate [cytoplasm] <=> 2-Methylcitrate [extracellular]

97. ABC bile acid transporter (GCHOLAt3)
   ATP [cytoplasm] + glycocholate [cytoplasm] + H2O [cytoplasm] => ADP [cytoplasm] + glycocholate [extracellular] + H+ [cytoplasm] + Phosphate [cytoplasm]
   Genes: (8714.3) or (8647.1) or (8714.2) or (8714.1)

98. superoxide anion transport via diffusion (extracellular) (O2St)
   Superoxide anion [cytoplasm] <=> Superoxide anion [extracellular]

99. CO transporter via diffusion (COt)
   Carbon monoxide [cytoplasm] <=> Carbon monoxide [extracellular]

100. estrone-3-sulfate transport via sodium cotransport (ESTRONESt2)
   Estrone 3-sulfate [extracellular] + 2 Sodium [extracellular] => Estrone 3-sulfate [cytoplasm] + 2 Sodium [cytoplasm]
   Genes: 6554.1

101. L-tryptophan transport in via sodium symport (TRPt4)
   Sodium [extracellular] + L-Tryptophan [extracellular] => Sodium [cytoplasm] + L-Tryptophan [cytoplasm]
   Genes: 11254.1

102. L-tryptophan transport (TRPt)
   L-Tryptophan [extracellular] <=> L-Tryptophan [cytoplasm]
   Genes: 117247.1

103. debrisoquine uniport (DEBRISOQUINEt)
   Debrisoquine c [extracellular] <=> Debrisoquine c [cytoplasm]
   Genes: (6582.1) or (6582.2)

104. Octanoate transport via diffusion (OCTAt)
   octanoate (n-C8:0) [extracellular] <=> octanoate (n-C8:0) [cytoplasm]

105. fatty acid transport via diffusion (DLNLCGt)
   dihomo-gamma-linolenic acid (n-6) [extracellular] <=> dihomo-gamma-linolenic acid (n-6) [cytoplasm]

106. D-fructose transport in via uniport (FRUt1r)
   D-Fructose [extracellular] <=> D-Fructose [cytoplasm]
   Genes: (29988.1) or (6514.1) or (155184.1) or (6518.1) or (66035.1)

107. D-fructose transport  via sodium cotransport (FRUt4)
   D-Fructose [extracellular] + Sodium [extracellular] <=> D-Fructose [cytoplasm] + Sodium [cytoplasm]
   Genes: 200010.1

108. acetate reversible transport via proton symport (ACt2r)
   Acetate [extracellular] + H+ [extracellular] <=> Acetate [cytoplasm] + H+ [cytoplasm]

109. (R)-3-Hydroxybutanoate transport via H+ symport (BHBt)
   (R)-3-Hydroxybutanoate [extracellular] + H+ [extracellular] <=> (R)-3-Hydroxybutanoate [cytoplasm] + H+ [cytoplasm]

110. thiosulfate transport via sodium symport (TSULt4_3)
   3 Sodium [extracellular] + Thiosulfate [extracellular] <=> 3 Sodium [cytoplasm] + Thiosulfate [cytoplasm]
   Genes: 6561.1

111. pyruvate reversible transport via proton symport (PYRt2r)
   H+ [extracellular] + Pyruvate [extracellular] <=> H+ [cytoplasm] + Pyruvate [cytoplasm]
   Genes: (6566.1) or (9123.1) or (9194.1)

112. fatty acid transport via diffusion (TETPENT3t)
   tetracosapentaenoic acid, n-3 [extracellular] <=> tetracosapentaenoic acid, n-3 [cytoplasm]

113. Propionate transport, diffusion (PPAt)
   Propionate (n-C3:0) [extracellular] => Propionate (n-C3:0) [cytoplasm]

114. fatty acid transport via diffusion (TETPENT6t)
   tetracosapentaenoic acid, n-6 [extracellular] <=> tetracosapentaenoic acid, n-6 [cytoplasm]

115. Nicotinic acid uptake (NACUP)
   Nicotinate [extracellular] => Nicotinate [cytoplasm]

116. L-ascorbate transport via facilitated diffusion (ASCBt)
   L-Ascorbate [extracellular] <=> L-Ascorbate [cytoplasm]

117. L-ascorbate transport via proton symport (ASCBt4)
   L-Ascorbate [extracellular] + Sodium [extracellular] <=> L-Ascorbate [cytoplasm] + Sodium [cytoplasm]
   Genes: (9962.2) or (9963.1) or (9962.1) or (9963.2)

118. xenobiotic transport (ANTIPYRENEte)
   Antipyrene c [extracellular] <=> Antipyrene c [cytoplasm]

119. acetoacetate transport via proton symport (ACACt2)
   Acetoacetate [extracellular] + H+ [extracellular] <=> Acetoacetate [cytoplasm] + H+ [cytoplasm]
   Genes: (6566.1) or (9194.1)

120. fatty acid transport via diffusion (STRDNCt)
   stearidonic acid C18:4, n-3 [extracellular] <=> stearidonic acid C18:4, n-3 [cytoplasm]

121. pyridoxamine transport via diffusion (PYDAMtr)
   Pyridoxamine [extracellular] <=> Pyridoxamine [cytoplasm]